SLC25A11 (Homo sapiens): relations recorded in PathBank
The pairs below are inferred automatically from reactions and complexes. Any citations are for those, not for the pair itself.

SLC25A11 catalyses a step that precedes the step catalysed by ABAT [PMID 7721088, 10407778, 14598172, 15304357]; DHTKD1; DLD [PMID 1542694, 14598172]; DLST [PMID 1542694, 14598172]; GPT [PMID 9866202, 11863375, 14598172, 16489927]; GPT2 [PMID 9866202, 11863375, 14598172, 16489927]; OAT [PMID 9514741, 14598172].